Ortholog: small regulatory RNA MgrR
KEGG ortholog K18514
Symbol: mgrR

Pathways:
- Cationic antimicrobial peptide (CAMP) resistance (map01503)

Functional classification:
- KEGG Orthology (KO) > Brite Hierarchies > Protein families: genetic information processing > Messenger RNA biogenesis
- KEGG Orthology (KO) > Brite Hierarchies > RNA family > Non-coding RNAs
- Messenger RNA biogenesis > Prokaryotic type > Bacterial mRNA degradation factors > Other RNA degradation factors > Bacterial Small RNA Regulators
- Non-coding RNAs > Other RNA > Unclassified

Genes in model organisms:
- Escherichia coli K-12 MG1655: mgrR

References:
- Moon K and Gottesman S. A PhoQ/P-regulated small RNA regulates sensitivity of Escherichia coli to antimicrobial peptides. Mol Microbiol 74:1314-30 (2009) doi:10.1111/j.1365-2958.2009.06944.x
